MNXR150837: versiconal-hemiacetal-acetate O-acetylhydrolase

Reaction: H(+) (MNXM1) + acetate (MNXM26) + (2S-3S)-versiconal hemiacetal (MNXM741463) = (2S,3S)-versiconal hemiacetal acetate (MNXM741466) + H2O (WATER)
Mass and charge balanced.
Compounds:
- H(+) (MNXM1; mnx:PROTON), H, charge 1, SMILES [H+]
- acetate (MNXM26; chebi:30089), C2H3O2, charge -1, SMILES CC(=O)[O-]
- (2S-3S)-versiconal hemiacetal (MNXM741463; chebi:77950), C18H13O8, charge -1, SMILES O=C1C2=CC3=C(C(O)=C2C(=O)C2=C1C=C([O-])C=C2O)[C@H](CCO)[C@@H](O)O3
- (2S,3S)-versiconal hemiacetal acetate (MNXM741466; chebi:77975), C20H15O9, charge -1, SMILES CC(=O)OCC[C@H]1C2=C(C=C3C(=O)C4=C(C(=O)C3=C2O)C(O)=CC([O-])=C4)O[C@@H]1O
- H2O (WATER; mnx:WATER), H2O, charge 0, SMILES [H]O[H]
EC numbers: 3.1.1.94 (versiconal hemiacetal acetate esterase)

The same reaction in each source database:
- KEGG R10401 (versiconal-hemiacetal-acetate O-acetylhydrolase): Versiconal hemiacetal acetate + H2O <=> Versiconal + Acetate
- MetaCyc RXN-9488: versiconal hemiacetal acetate + H2O => versiconal + acetate
- Rhea 35715: (2S,3S)-versiconal hemiacetal acetate + H2O = (2S-3S)-versiconal hemiacetal + acetate + H(+)
- ModelSEED rxn25615 (RXN-9488.c): H2O + 3-(2-(acetyloxy)ethyl)-2,3-dihydro-2,4,6,8-tetrahydroxyanthra(2,3-b)furan-5,10-dione = Acetate + H+ + versiconal
- ModelSEED rxn40210 (versiconal-hemiacetal-acetate O-acetylhydrolase): H2O + Versiconal hemiacetal acetate = Acetate + H+ + Versiconal
